Automatic matches of the figure's words to Homo sapiens gene names (unchecked): GRHPR, AN, CS, GLA, ACD, ABAT, DIO1

Caption: Schematic overview of metabolic pathways of P. agglomerans strain P5. The portrayed pathways were identified based on the genomic data, which show the strain carries genes consistent with the ability to solubilize phosphate compounds. The genome also includes a complete carbohydrate metabolic pathway involving glycolysis/gluconeogenesis, the tricarboxylic acid (TCA) cycle, pyruvate metabolism and the pentose phosphate pathway (PPP). The latter includes the genes responsible for gluconic acid synthesis from D-glucose, such as gcd and gdh and the related pathways. Similarly, the synthesis of other organic acids is shown in their specified pathway.
Paper: Comprehensive genomic analysis of a plant growth-promoting rhizobacterium Pantoea agglomerans strain P5. Vahid Shariati J., et al. Sci Rep. 2017;7:15610. PMC5688152, Figure 7
Pathway figure: Schematic overview of metabolic pathways of P
